Category: t cell
Organism: Homo sapiens
Source: Almen2009, functional category of intercellular communication
Parent category: receptor

Members (1):
1. TRBV7-9